Reaction: erythrodiol (MNXM104925) + [Oxidized NADPH---hemoprotein reductase] (MNXM729103) + H2O (WATER) = beta-amyrin (MNXM1077) + [Reduced NADPH---hemoprotein reductase] (MNXM728239) + O2 (MNXM735438)
Not balanced or not checked.

The same reaction in each source database:
- KEGG: beta-Amyrin + Oxygen + [Reduced NADPH---hemoprotein reductase] <=> Erythrodiol + [Oxidized NADPH---hemoprotein reductase] + H2O

Names: beta-amyrin 28-monooxygenase
EC numbers: 1.14.14.126 (beta-amyrin 28-monooxygenase)
Source identifiers: KEGG R10921
MetaNetX MNXR150951
